Reactions and enzymes of one metabolic pathway
1. L-alanine = D-alanine
   enzyme: alanine racemase (EC 5.1.1.1) [Escherichia coli K-12 alr, dadX; Bacillus subtilis subsp. subtilis str. 168 alr1, alr2]; amino-acid racemase (EC 5.1.1.10) [Escherichia coli K-12 ygeA; Bacillus subtilis subsp. subtilis str. 168 racX]; ornithine racemase (EC 5.1.1.12); aspartate racemase (EC 5.1.1.13); 2-aminohexano-6-lactam racemase (EC 5.1.1.15); serine racemase (EC 5.1.1.18) [Homo sapiens SRR; Mus musculus Srr; Arabidopsis thaliana SR]; 4-hydroxyproline epimerase (EC 5.1.1.8); arginine racemase (EC 5.1.1.9); D-amino-acid transaminase (EC 2.6.1.21) [Arabidopsis thaliana DAAT; Bacillus subtilis subsp. subtilis str. 168 dat]
   note: natural substrates
   ids: KEGG R00401; MetaCyc ALARACECAT-RXN; SABIO-RK 862; BRENDA BR162
2. L-alanine + 2-oxoglutarate = pyruvate + L-glutamate
   enzyme: aspartate transaminase (EC 2.6.1.1) [Homo sapiens GOT1L1, GOT1, GOT2; Mus musculus Got1l1, Got1, Got2; Saccharomyces cerevisiae S288C AAT2, AAT1; Escherichia coli K-12 aspC; Arabidopsis thaliana ASP1, ASP2, ASP3, ASP4, ASP5, PAT; Bacillus subtilis subsp. subtilis str. 168 aspB, yhdR]; alanine-oxo-acid transaminase (EC 2.6.1.12); alanine transaminase (EC 2.6.1.2) [Homo sapiens GPT, GPT2; Mus musculus Gpt, Gpt2; Saccharomyces cerevisiae S288C ALT1; Escherichia coli K-12 alaA, alaC; Arabidopsis thaliana ALAAT1, ALAAT2, GGAT1, GGAT2]; 2-aminoethylphosphonate-pyruvate transaminase (EC 2.6.1.37); 2-aminoadipate transaminase (EC 2.6.1.39) [Homo sapiens AADAT; Mus musculus Aadat; Saccharomyces cerevisiae S288C ARO8]; glycine transaminase (EC 2.6.1.4) [Homo sapiens AADAT; Mus musculus Aadat; Arabidopsis thaliana GGAT1, GGAT2]; branched-chain-amino-acid transaminase (EC 2.6.1.42) [Homo sapiens BCAT1, BCAT2; Mus musculus Bcat1, Bcat2; Saccharomyces cerevisiae S288C BAT1, BAT2; Escherichia coli K-12 ilvE; Arabidopsis thaliana BCAT1, BCAT2, BCAT3, BCAT5, BCAT6; Bacillus subtilis subsp. subtilis str. 168 ilvE, ilvK]; tyrosine transaminase (EC 2.6.1.5) [Homo sapiens TAT; Mus musculus Tat; Arabidopsis thaliana ISS1, TAT]; glutamate-prephenate aminotransferase (EC 2.6.1.79) [Arabidopsis thaliana PAT]
   note: natural substrates
   ids: KEGG R00258; MetaCyc ALANINE-AMINOTRANSFERASE-RXN,RXN-13698; SABIO-RK 763; BRENDA BR47397
3. (S)-malate + NAD+ = oxaloacetate + NADH + H+
   enzyme: L-lactate dehydrogenase (EC 1.1.1.27) [Homo sapiens LDHAL6A, LDHAL6B, LDHA, LDHB, LDHC; Mus musculus Ldha, Ldhb, Ldhc; Bacillus subtilis subsp. subtilis str. 168 ldh]; D-lactate dehydrogenase (EC 1.1.1.28) [Escherichia coli K-12 ldhA]; malate dehydrogenase [NAD(P)+] (EC 1.1.1.299); L-2-hydroxycarboxylate dehydrogenase (NAD+) (EC 1.1.1.337); malate dehydrogenase (EC 1.1.1.37) [Homo sapiens MDH1, MDH2, PHGDH; Mus musculus Mdh1, Mdh2; Saccharomyces cerevisiae S288C MDH2, MDH1, MDH3; Escherichia coli K-12 mdh; Arabidopsis thaliana MDH1, MDH2, MDH3, At1g53240, At3g15020, At3g47520, PMDH1, PMDH2; Bacillus subtilis subsp. subtilis str. 168 mdh]; L-2-hydroxycarboxylate dehydrogenase [NAD(P)+] (EC 1.1.1.375); malate dehydrogenase (oxaloacetate-decarboxylating) (EC 1.1.1.38) [Homo sapiens ME2; Mus musculus Me2; Saccharomyces cerevisiae S288C MAE1; Escherichia coli K-12 maeA; Bacillus subtilis subsp. subtilis str. 168 mleA, maeA, malS]; hydroxypyruvate reductase (EC 1.1.1.81) [Homo sapiens GRHPR; Mus musculus Grhpr; Saccharomyces cerevisiae S288C GOR1; Escherichia coli K-12 ghrA, ghrB; Arabidopsis thaliana HPR2, HPR3]; malate dehydrogenase (NADP+) (EC 1.1.1.82) [Arabidopsis thaliana At5g58330]; 3-isopropylmalate dehydrogenase (EC 1.1.1.85) [Saccharomyces cerevisiae S288C LEU2; Escherichia coli K-12 leuB; Arabidopsis thaliana IMDH1, IMDH2, IMDH3; Bacillus subtilis subsp. subtilis str. 168 leuB]; phosphoglycerate dehydrogenase (EC 1.1.1.95) [Homo sapiens PHGDH; Mus musculus Phgdh; Saccharomyces cerevisiae S288C SER33, SER3; Escherichia coli K-12 serA; Arabidopsis thaliana PGDH1, PGDH2, PGDH3; Bacillus subtilis subsp. subtilis str. 168 serA]; diiodophenylpyruvate reductase (EC 1.1.1.96)
   note: natural substrates
   ids: KEGG R00342; MetaCyc MALATE-DEH-RXN,RXN-10813_WOP; SABIO-RK 113; BRENDA BR29300,BS188027
4. L-aspartate + 2-oxoglutarate = oxaloacetate + L-glutamate
   enzyme: aspartate transaminase (EC 2.6.1.1) [Homo sapiens GOT1L1, GOT1, GOT2; Mus musculus Got1l1, Got1, Got2; Saccharomyces cerevisiae S288C AAT2, AAT1; Escherichia coli K-12 aspC; Arabidopsis thaliana ASP1, ASP2, ASP3, ASP4, ASP5, PAT; Bacillus subtilis subsp. subtilis str. 168 aspB, yhdR]; 4-aminobutyrate-2-oxoglutarate transaminase (EC 2.6.1.19) [Homo sapiens ABAT; Mus musculus Abat; Saccharomyces cerevisiae S288C UGA1; Escherichia coli K-12 gabT, puuE; Bacillus subtilis subsp. subtilis str. 168 gabT]; alanine transaminase (EC 2.6.1.2) [Homo sapiens GPT, GPT2; Mus musculus Gpt, Gpt2; Saccharomyces cerevisiae S288C ALT1; Escherichia coli K-12 alaA, alaC; Arabidopsis thaliana ALAAT1, ALAAT2, GGAT1, GGAT2]; 2-aminoadipate transaminase (EC 2.6.1.39) [Homo sapiens AADAT; Mus musculus Aadat; Saccharomyces cerevisiae S288C ARO8]; branched-chain-amino-acid transaminase (EC 2.6.1.42) [Homo sapiens BCAT1, BCAT2; Mus musculus Bcat1, Bcat2; Saccharomyces cerevisiae S288C BAT1, BAT2; Escherichia coli K-12 ilvE; Arabidopsis thaliana BCAT1, BCAT2, BCAT3, BCAT5, BCAT6; Bacillus subtilis subsp. subtilis str. 168 ilvE, ilvK]; tyrosine transaminase (EC 2.6.1.5) [Homo sapiens TAT; Mus musculus Tat; Arabidopsis thaliana ISS1, TAT]; aromatic-amino-acid transaminase (EC 2.6.1.57) [Saccharomyces cerevisiae S288C ARO8, ARO9; Escherichia coli K-12 tyrB]; cysteine-conjugate transaminase (EC 2.6.1.75); aspartate-prephenate aminotransferase (EC 2.6.1.78) [Arabidopsis thaliana PAT]; glutamate-prephenate aminotransferase (EC 2.6.1.79) [Arabidopsis thaliana PAT]
   note: natural substrates
   ids: KEGG R00355; MetaCyc ASPAMINOTRANS-RXN,RXN-13697; SABIO-RK 825; BRENDA BR47671,BS377429
5. ITP + oxaloacetate = IDP + phosphoenolpyruvate + CO2
   enzyme: phosphoenolpyruvate carboxykinase (GTP) (EC 4.1.1.32) [Homo sapiens PCK1, PCK2; Mus musculus Pck1, Pck2]; phosphoenolpyruvate carboxykinase (ATP) (EC 4.1.1.49) [Saccharomyces cerevisiae S288C PCK1; Escherichia coli K-12 pckA; Arabidopsis thaliana PCK1, PCK2; Bacillus subtilis subsp. subtilis str. 168 pckA]
   note: natural substrates
   ids: KEGG R00726; MetaCyc RXN-12481; SABIO-RK 583; BRENDA BS1402
6. ATP + pyruvate = ADP + phosphoenolpyruvate
   enzyme: pyruvate kinase (EC 2.7.1.40) [Homo sapiens PKM, PKLR; Mus musculus Pkm, Pklr; Saccharomyces cerevisiae S288C CDC19, PYK2; Escherichia coli K-12 pykF, pykA; Arabidopsis thaliana At4g26390, PKP1, PKP2, PKP3, PKP4; Bacillus subtilis subsp. subtilis str. 168 pyk]
   note: natural substrates
   ids: KEGG R00200; MetaCyc PEPDEPHOS-RXN; SABIO-RK 9; BRENDA BR47778
7. GTP + oxaloacetate = GDP + phosphoenolpyruvate + CO2
   enzyme: phosphoenolpyruvate carboxykinase (GTP) (EC 4.1.1.32) [Homo sapiens PCK1, PCK2; Mus musculus Pck1, Pck2]; phosphoenolpyruvate carboxykinase (ATP) (EC 4.1.1.49) [Saccharomyces cerevisiae S288C PCK1; Escherichia coli K-12 pckA; Arabidopsis thaliana PCK1, PCK2; Bacillus subtilis subsp. subtilis str. 168 pckA]
   note: natural substrates
   ids: KEGG R00431; MetaCyc 4.1.1.32-RXN; SABIO-RK 106; BRENDA BR291
Gene names in square brackets are Swiss-Prot proteins with that EC number.

Pathway: anaerobic energy metabolism (invertebrates, cytosol) (MetaCyc pathway; reactions matched in BKMS-react)